Ankrah2021 - Genome scale metabolic model of Drosophila gut microbe Acetobacter fabarum (BioModels MODEL2002040002): Glycine, serine and threonine metabolism
Organism: Acetobacter fabarum
2 reactions and 2 genes.

reaction | equation | compartment | EC | gene rule | PMID
Serine-pyruvate aminotransferase | Pyruvate + L-Serine <-> L-Alanine + Hydroxypyruvate | cytoplasm | 2.6.1.51 | HK20_04960 | -
Sarcosine oxidase | H2O + O2 + Sarcosine -> Formaldehyde + Glycine + Hydrogen peroxide | cytoplasm | 1.5.3.1 | HK20_06630 | -